Pathway figure: Proposed scheme of Pyk2 regulation of the signaling pathway leading to IL-8 expression in endothelial cells upon LPS stimulation
Paper: The Tyrosine Kinase Pyk2 Mediates Lipopolysaccharide-Induced IL-8 Expression in Human Endothelial Cells. Appakkudal R. Anand, et al. J Immunol. ;180(8):5636-5644. PMC4117313, F6
Candidate Homo sapiens genes, from OCR of the figure and alias matching: CXCL8, IRF6, TLR4, APP, SUCLA2, PTK2B, CRK, MAPK14, MAPK1, AIMP2, GRAP2, AHSA1, POLDIP2, MAPK11, MAPK12, MAPK13, NFKB1
